HSF1 (heat shock transcription factor 1)
Signalling relations curated in SPIKE. Organism: Homo sapiens.

Upstream: GSK3B inhibits (-) HSF1 by phosphorylation [Balaraman 2006, PMID 16568235]
Upstream: HSP70 inhibits (-) HSF1 by physical interaction [Morimoto 1998, PMID 9869631]
Upstream: DNAJB1 inhibits (-) HSF1 by physical interaction [Morimoto 1998, PMID 9869631]
Upstream: HSBP1 inhibits (-) HSF1 by physical interaction [Morimoto 1998, PMID 9869631] [Satyal 1998, PMID 9649501]
Downstream: HSF1 activates (+) DNA-PK by physical interaction, acting on PRKDC [Yang 2003, PMID 12919958]
Downstream: HSF1 activates (+) HSP70 by transcription regulation, acting on HSPA1B [Morimoto 1998, PMID 9869631]
Downstream: HSF1 activates (+) HSP90 by transcription regulation, acting on HSP90B1 [Morimoto 1998, PMID 9869631]
Downstream: HSF1 activates (+) HDAC1 by physical interaction [Fritah 2009, PMID 19793920]
Downstream: HSF1 activates (+) HDAC2 by physical interaction [Fritah 2009, PMID 19793920]
Interacts with: HSPA8 (IP) [PMID 16189514]; HSPA1A (IP) [PMID 16713569]; REPS1 (IP) [PMID 16189514]; MAPK9 (IP) [PMID 16189514]; ENO2 (IP) [PMID 16169070]; HSBP1 (IP) [PMID 16189514]; GTF2A2 (IP) [PMID 16189514]; XRCC6 (IP) [PMID 16189514]; TBP (IP) [PMID 16713569]; TAF7 (IP) [PMID 16189514]; TAF1 (IP) [PMID 16713569]; STAT1 (IP) [PMID 16189514]; DNAJB1 (IP) [PMID 16189514]; STRAP (IP) [PMID 18451878]; MAPKAPK2 (Y2H) [PMID 17145710]